A KEGG ortholog group

The ortholog described above: enterotoxin Cpe
KEGG ortholog K11058
Symbol: cpe
